MNXR145341: 4-amino-4-deoxy-L-arabinotransferase (LPS lipid A modification, periplasmic face of membrane))

Reaction: Core oligosaccharide lipid A (MNXM47647) + Undecaprenyl phosphate-4-amino-4-deoxy-L-arabinose (MNXM90891) = Undecaprenyl phosphate (MNXM733031) + 4-Amino-4-deoxy-L-arabinose modified core oligosaccharide lipid A (MNXM735042)
Mass and charge balanced.
Compounds:
- Core oligosaccharide lipid A (MNXM47647; biggM:colipa), C176H307N2O100P4, charge -7, SMILES CCCCCCCCCCCCCC(=O)OC(CCCCCCCCCCC)CC(=O)OC1C(NC(=O)CC(CCCCCCCCCCC)OC(=O)CCCCCCCCCCC)C(OCC2OC(OP(=O)([O-])O)C(NC(=O)CC(O)CCCCCCCCCCC)C(OC(=O)CC(O)CCCCCCCCCCC)C2O)OC(COC2(C(=O)[O-])CC(OC3(C(=O)[O-])CC(OC4(C(=O)[O-])CC(O)C(O)C(C(O)CO)O4)C(OC4OC(C)C(O)C(O)C4O)C(C(O)CO)O3)C(OC3OC(C(O)CO)C(OP(=O)([O-])O)C(OC4OC(C(O)COC5OC(C(O)CO)C(O)C(O)C5O)C(OP(=O)([O-])O)C(OC5OC(COC6OC(CO)C(O)C(O)C6O)C(O)C(OC6OC(CO)C(O)C(O)C6OC6OC(COC7OC(C(O)CO)C(O)C(O)C7O)C(O)C(O)C6O)C5O)C4O)C3O)C(C(O)CO)O2)C1OP(=O)([O-])O
- Undecaprenyl phosphate-4-amino-4-deoxy-L-arabinose (MNXM90891; biggM:uLa4n), C60H100NO7P, charge 0, SMILES CC(C)=CCCC(C)=CCCC(C)=CCCC(C)=CCCC(C)=CCCC(C)=CCCC(C)=CCCC(C)=CCCC(C)=CCCC(C)=CCCC(C)=CCOP(=O)([O-])OC1OCC([NH3+])C(O)C1O
- Undecaprenyl phosphate (MNXM733031; biggM:udcpp), C55H90O4P, charge -1, SMILES CC(C)=CCCC(C)=CCCC(C)=CCCC(C)=CCCC(C)=CCCC(C)=CCCC(C)=CCCC(C)=CCCC(C)=CCCC(C)=CCCC(C)=CCOP(=O)([O-])O
- 4-Amino-4-deoxy-L-arabinose modified core oligosaccharide lipid A (MNXM735042; biggM:acolipa), C181H317N3O103P4, charge -6, SMILES CCCCCCCCCCCCCC(=O)OC(CCCCCCCCCCC)CC(=O)OC1C(NC(=O)CC(CCCCCCCCCCC)OC(=O)CCCCCCCCCCC)C(OCC2OC(OP(=O)([O-])O)C(NC(=O)CC(O)CCCCCCCCCCC)C(OC(=O)CC(O)CCCCCCCCCCC)C2O)OC(COC2(C(=O)[O-])CC(OC3(C(=O)[O-])CC(OC4(C(=O)[O-])CC(O)C(O)C(C(O)CO)O4)C(OC4OC(C)C(O)C(O)C4O)C(C(O)CO)O3)C(OC3OC(C(O)CO)C(OP(=O)([O-])O)C(OC4OC(C(O)COC5OC(C(O)CO)C(O)C(O)C5O)C(OP(=O)([O-])O)C(OC5OC(COC6OC(CO)C(O)C(O)C6O)C(O)C(OC6OC(CO)C(O)C(O)C6OC6OC(COC7OC(C(O)CO)C(O)C(O)C7O)C(O)C(O)C6O)C5O)C4O)C3O)C(C(O)CO)O2)C1OP(=O)([O-])OC1OCC([NH3+])C(O)C1O

The same reaction in each source database:
- BiGG LA4NTpp (4-amino-4-deoxy-L-arabinotransferase (LPS lipid A modification, periplasmic face of membrane))): 4-Amino-4-deoxy-L-arabinose modified core oligosaccharide lipid A + Undecaprenyl phosphate = Core oligosaccharide lipid A + Undecaprenyl phosphate-4-amino-4-deoxy-L-arabinose
